EC 4.2.3.86: 7-epi-alpha-selinene synthase (BRENDA)
Reaction: (2E,6E)-farnesyl diphosphate = 7-epi-alpha-selinene + diphosphate
Class: Lyases > Carbon-oxygen lyases > Acting on phosphates
Synonyms: VvVal, VvValCS
MetaCyc pathways: valencene and 7-epi-alpha-selinene biosynthesis

Protein:
- cv. Shiraz, grown in the Nuriootpa Research vineyard, Barossa Valley, South Australia, and harvested at various times of the 2013 season; Vitis vinifera [Drew 2016]
- ValCS (Q6Q3H2); Vitis vinifera, Vitis vinifera L. cv. Cabernet Sauvignon [Martin 2009]
- ValCS (Q6Q3H2) (cv. Chardonnay and cv. Gewürztraminer); Vitis vinifera [Luecker 2004]

Natural substrates and products:
- (2E,6E)-farnesyl diphosphate -> 7-epi-alpha-selinene + diphosphate (the recombinant enzyme from Vitis vinifera forms 49.5% (+)-valencene (cf EC 4.2.3.73, valencene synthase) and 35.5% (-)-7-epi-alpha-selinene); Vitis vinifera [Luecker 2004]
- (2E,6E)-farnesyl diphosphate -> alpha-guaiene + diphosphate; Vitis vinifera [Drew 2016]

Substrates and products:
- substrate analysis of wild-type and mutant enzymes compared to alpha-guaiene synthase, EC 4.2.3.87; Vitis vinifera [Drew 2016]
- (2E,6E)-farnesyl diphosphate -> 7-epi-alpha-selinene + diphosphate; Vitis vinifera, Vitis vinifera L. cv. Cabernet Sauvignon [Martin 2009]

Function:
- molecular modelling of the two enzymes, selinene synthase (EC 4.2.3.86) and alpha-guayene synthase (EC 4.2.3.87) based on the TEAS template structure reveals that two of the varying amino acid positions are directly located in the active site, proximal to the location of FPP binding and subsequent catalysis, while the other four amino acid differences are located more peripherally, structure-function analysis. The S414 and M530 residues both contribute to the internal binding site of farnesyl diphosphate and are located on separate alpha-helices that contribute to the formation of the internal cavity comprising the FPP substrate-binding site; Vitis vinifera [Drew 2016]
- physiological function (the enzyme produces alpha-guaiene, a precursor of rotundone); Vitis vinifera [Drew 2016]

Expression:
- down-regulated (transcript levels are low in open pre-anthesis flowers, flowers after anthesis, or at early onset of fruit development); Vitis vinifera [Luecker 2004]

Localisation:
- the enzyme localizes close to lipid bodies within the maturing microspore; Vitis vinifera [Martin 2009]

Source tissue:
- anther; Vitis vinifera [Martin 2009]
- flower (male flower parts of grapevines are responsible for sesquiterpenoid floral scent formation. Sesquiterpene volatiles, which are emitted with a light-dependent diurnal pattern early in the morning at prebloom and bloom, are localized to anthers and, more specifically, within the developing pollen grains); Vitis vinifera [Martin 2009]
- flower (transcript levels are low in open pre-anthesis flowers, flowers after anthesis, or at early onset of fruit development); Vitis vinifera [Luecker 2004]
- fruit; Vitis vinifera [Drew 2016]
- fruit (transcripts become detectable in September, almost two months after flowering, then increase and reach a maximum at the final sample date in early October when the fruit is at peak maturity); Vitis vinifera [Luecker 2004]
- pollen (pollen grain, during bloom); Vitis vinifera [Martin 2009]

Subunits:
- x * 64400, calculated from sequence; Vitis vinifera [Luecker 2004]

Molecular weight:
- 64400 Da (x * 64400, calculated from sequence); Vitis vinifera [Luecker 2004]

pH optimum:
- 7.5 (assay at); Vitis vinifera [Martin 2009]

pI:
- 5.8 (calculated); Vitis vinifera [Luecker 2004]

Cloning:
- construction of the synthetic terpene synthase construct from the sequence of alpga-guaiene synthase (EC 4.2.3.87), sequence comparisons and phylogenetic analysis, the recombinant enzyme is transiently expressed in Nicotiana benthamiana leaves and produces mainly alpha-guaiene and alpha-bulnesene, and also lower amounts of alpha-copaene, alpha-gurjunene, gamm-gurlunene, epiglobulol, epi-?alpha-selinene, and pogostol. Selina-4(14),11-diene, alpha-selinene, delta-cadinene, and intermedeol are not found; Vitis vinifera [Drew 2016]
- expression in Escherichia coli; Vitis vinifera [Luecker 2004]
- His-tagged VvValCS is expressed in Escherichia coli; Vitis vinifera [Martin 2009]

Names used:
- selinene synthase; Vitis vinifera [Drew 2016]
- VvPNSeInt; Vitis vinifera [Drew 2016]
- VvVal; Vitis vinifera [Luecker 2004]
- VvValCS; Vitis vinifera [Martin 2009]

References:
[Luecker 2004] Luecker, J.; Bowen, P.; Bohlmann, J. Vitis vinifera terpenoid cyclases: functional identification of two sesquiterpene synthase cDNAs encoding (+)-valencene synthase and (-)-germacrene D synthase and expression of mono- and sesquiterpene synthases in grapevine flowers and berries (2004), Phytochemistry, 65, 2649-2659.
[Martin 2009] Martin, D.M.; Toub, O.; Chiang, A.; Lo, B.C.; Ohse, S.; Lund, S.T.; Bohlmann, J. The bouquet of grapevine (Vitis vinifera L. cv. Cabernet Sauvignon) flowers arises from the biosynthesis of sesquiterpene volatiles in pollen grains (2009), Proc. Natl. Acad. Sci. USA, 106, 7245-7250.
[Drew 2016] Drew, D.P.; Andersen, T.B.; Sweetman, C.; M?ller, B.L.; Ford, C.; Simonsen, H.T. Two key polymorphisms in a newly discovered allele of the Vitis vinifera TPS24 gene are responsible for the production of the rotundone precursor ?-guaiene (2016), J. Exp. Bot., 67, 799-808 .